Organism: Homo sapiens
Source: HPA subcellular, main location

Members (2):
1. CEP70, MICAL1

Category: Cytosol;Nucleoplasm;Primary cilium